Regulon: PaaR regulon
Species: Burkholderia pseudomallei K96243
Database: RegPrecise 3
Biological process: Phenylacetic acid degradation
Effector: Phenylacetyl-CoA
Regulator family: TetR
Regulator locus tag: BPSL3236
Regulog: PaaR - Burkholderia
Regulator type: Transcription factor
Regulation mode: repressor
Size: 13 genes in 3 operons
Method: comparative genomics reconstruction; positions are relative to the first gene's start codon

Regulated operons:
- paaZ-paaJ-paaF-paaY-paaK. Site: TCCGACCAACCGGTCGGTTAAT at -64 (score 6.4). Genes: paaZ (BPSL3041): Aldehyde dehydrogenase (EC 1.2.1.3), PaaZ; paaJ (BPSL3042): Beta-ketoadipyl CoA thiolase (EC 2.3.1.-); paaF (BPSL3043): Enoyl-CoA hydratase (EC 4.2.1.17); paaY (BPSL3044): thioesterase superfamily protein; paaK (BPSL3045): Phenylacetate-coenzyme A ligase (EC 6.2.1.30).
- paaG. Site: ATTAACCGACCGGTTGGTCGGA at -70 (score 6.6). Genes: paaG (BPSL3040): Enoyl-CoA hydratase (EC 4.2.1.17).
- paaA-paaB-paaC-paaD-paaE-paaW-paaR. Site: ATTAACCGACCGGTCGGTTGGT at -62 (score 7.1). Genes: paaA (BPSL3230): Phenylacetate-CoA oxygenase, PaaA subunit; paaB (BPSL3231): Phenylacetate-CoA oxygenase, PaaB subunit; paaC (BPSL3232): Phenylacetate-CoA oxygenase, PaaC subunit; paaD (BPSL3233): Phenylacetate-CoA oxygenase, PaaD subunit; paaE (BPSL3234): Probable phenylacetic acid degradation NADH oxidoreductase paaE (EC 1.-.-.-); paaW (BPSL3235): Protein of unknown function DUF3658/DUF1835; paaR (BPSL3236): Transcriptional regulator of phenylacetic acid degradation, TetR family.
